MNXR155154: Transport of 5Alpha-Androstane-3Alpha, 17Beta-Diol, Extracellular

Reaction: H(+) (MNXM1) [side 1] + ADP (MNXM40333) [side 1] + 5alpha-androstane-3alpha,17beta-diol (MNXM729267) [side 2] + phosphate (MNXM9) [side 1] = ATP (MNXM3) [side 1] + 5alpha-androstane-3alpha,17beta-diol (MNXM729267) [side 1] + H2O (WATER) [side 1]
Mass and charge balanced. Transport between compartments.

The same reaction in each source database:
- BiGG CE2209te (Transport of 5Alpha-Androstane-3Alpha, 17Beta-Diol, Extracellular): ADP C10H12N5O10P2 [cytosol] + H+ [cytosol] + Phosphate [cytosol] + 5alpha-androstane-3alpha,17beta-diol [extracellular] = ATP C10H12N5O13P3 [cytosol] + H2O H2O [cytosol] + 5alpha-androstane-3alpha,17beta-diol [cytosol]
- VMH CE2209te: Water [cytosol] + ATP [cytosol] + 5alpha-androstane-3alpha,17beta-diol [cytosol] => h [cytosol] + ADP [cytosol] + hydrogenphosphate [cytosol] + 5alpha-androstane-3alpha,17beta-diol [extracellular]
